Pathway: chorismate biosynthesis
Organism: Polaromonas naphthalenivorans (strain CJ2)

Class: Metabolic intermediate biosynthesis

Sub-pathway: chorismate from D-erythrose 4-phosphate and phosphoenolpyruvate
Step 7 of 7: Chorismate synthase, gene aroC (Pnap_2745), UniProt A1VQW9, EC 4.2.3.5
  5-O-(1-carboxyvinyl)-3-phosphoshikimate = chorismate + phosphate [RHEA:21020]
  Cofactors: FMNH2
  Evidence for the pathway: by sequence model
